SPTBN2
Organism: Homo sapiens
Protein name: Spectrin beta chain, non-erythrocytic 2

Receptors in cell-cell communication lists:
1. PTPRA (Receptor-type tyrosine-protein phosphatase alpha): listed by CellTalkDB, LIANA consensus, LRdb, OmniPath ligrecextra; PMID 32196115